Curated chemical-gene interactions, Comparative Toxicogenomics Database (part 2 of 2)
Organism: Danio rerio

- [[the compound Trioxide results in increased abundance of the compound] co-treated with [Sodium Fluoride results in increased abundance of Fluorides]] results in increased apoptotic chromosome condensation, in Hepatocytes (PMID 31195325)
- [the compound Trioxide results in increased abundance of the compound] which results in increased apoptotic chromosome condensation, in Hepatocytes (PMID 31195325)
- [the compound Trioxide results in increased abundance of the compound] which results in increased apoptotic chromosome condensation, in Liver (PMID 38402821)
- [[potassium chromate(VI) results in increased abundance of Chromium] co-treated with [the compound Trioxide results in increased abundance of the compound]] results in increased apoptotic chromosome condensation, in Liver (PMID 38402821)
- [sodium arsenite results in increased abundance of the compound] which results in decreased axon extension, in Embryo, Nonmammalian, Motor Neurons (PMID 38461670)
- [the compound Trioxide results in increased abundance of the compound] affects the reaction [[[potassium chromate(VI) results in increased abundance of Chromium] which affects catalase activity] which affects the activity of CAT protein], in Liver (PMID 38402821)
- [the compound Trioxide results in increased abundance of the compound] which affects catalase activity, in Liver (PMID 38402821)
- [[the compound Trioxide results in increased abundance of the compound] which affects catalase activity] which affects the activity of CAT protein, in Liver (PMID 38402821)
- [potassium chromate(VI) results in increased abundance of Chromium] affects the reaction [[[the compound Trioxide results in increased abundance of the compound] which affects catalase activity] which affects the activity of CAT protein], in Liver (PMID 38402821)
- the compound results in decreased cellular metabolic process, in Hepatocytes, Cells, Cultured (PMID 32470611)
- Buthionine Sulfoximine promotes the reaction [the compound results in decreased cellular metabolic process], in Hepatocytes, Cells, Cultured (PMID 32470611)
- Glutathione Disulfide promotes the reaction [the compound results in decreased cellular metabolic process], in Hepatocytes, Cells, Cultured (PMID 32470611)
- [Polystyrenes results in increased abundance of Microplastics analog] promotes the reaction [[[sodium arsenite results in increased abundance of the compound] which results in increased detection of oxidative stress] which results in increased abundance of Reactive Oxygen Species], in Intestines (PMID 38135083)
- [[sodium arsenite results in increased abundance of the compound] co-treated with [Polystyrenes results in increased abundance of Microplastics analog]] results in increased detection of oxidative stress, in Intestines (PMID 38135083)
- [[[sodium arsenite results in increased abundance of the compound] co-treated with [Polystyrenes results in increased abundance of Microplastics analog]] results in increased detection of oxidative stress] which results in decreased abundance of Glutathione, in Intestines (PMID 38135083)
- [[[sodium arsenite results in increased abundance of the compound] co-treated with [Polystyrenes results in increased abundance of Microplastics analog]] results in increased detection of oxidative stress] which results in increased abundance of Malondialdehyde, in Intestines (PMID 38135083)
- [sodium arsenite results in increased abundance of the compound] promotes the reaction [[[Polystyrenes results in increased abundance of Microplastics analog] which results in increased detection of oxidative stress] which results in increased abundance of Reactive Oxygen Species], in Intestines (PMID 38135083)
- [sodium arsenite results in increased abundance of the compound] which results in increased detection of oxidative stress, in Intestines (PMID 38135083)
- [[sodium arsenite results in increased abundance of the compound] which results in increased detection of oxidative stress] which results in decreased abundance of Glutathione, in Intestines (PMID 38135083)
- [[sodium arsenite results in increased abundance of the compound] which results in increased detection of oxidative stress] which results in increased abundance of Reactive Oxygen Species, in Intestines (PMID 38135083)
- [sodium arsenite results in increased abundance of the compound] which affects embryo development, in Embryo, Nonmammalian (PMID 38668525)
- [sodium arsenite results in increased abundance of the compound] which affects embryo development, in Embryo, Nonmammalian, Air Sacs (PMID 38668525)
- [sodium arsenite results in increased abundance of the compound] which affects embryo development, in Embryo, Nonmammalian, Spine (PMID 38668525)
- [sodium arsenite results in increased abundance of the compound] which affects embryo development, in Embryo, Nonmammalian, Tail (PMID 38668525)
- [arsenite results in increased abundance of the compound] which results in decreased exploration behavior, in Embryo, Nonmammalian (PMID 32277946)
- [sodium arsenite results in increased abundance of the compound] which results in decreased exploration behavior, in Embryo, Nonmammalian (PMID 38461670)
- the compound affects fatty acid metabolic process, in Intestines (PMID 39603049)
- [the compound affects fatty acid metabolic process] which results in increased abundance of alpha-Linolenic Acid, in Intestines (PMID 39603049)
- [the compound affects fatty acid metabolic process] which results in increased abundance of Arachidonic Acid, in Intestines (PMID 39603049)
- [the compound affects fatty acid metabolic process] which results in increased abundance of Butyric Acid, in Intestines (PMID 39603049)
- [the compound affects fatty acid metabolic process] which results in increased abundance of decanoic acid, in Intestines (PMID 39603049)
- [the compound affects fatty acid metabolic process] which results in increased abundance of Docosahexaenoic Acids, in Intestines (PMID 39603049)
- [the compound affects fatty acid metabolic process] which results in increased abundance of Eicosapentaenoic Acid, in Intestines (PMID 39603049)
- [the compound affects fatty acid metabolic process] which results in increased abundance of gamma-Linolenic Acid, in Intestines (PMID 39603049)
- [the compound affects fatty acid metabolic process] which results in increased abundance of Linoleic Acid, in Intestines (PMID 39603049)
- [the compound affects fatty acid metabolic process] which results in increased abundance of Myristic Acid, in Intestines (PMID 39603049)
- [Polystyrenes results in increased abundance of Microplastics analog] inhibits the reaction [[the compound affects fatty acid metabolic process] which results in increased abundance of alpha-Linolenic Acid], in Intestines (PMID 39603049)
- [Polystyrenes results in increased abundance of Microplastics analog] inhibits the reaction [[the compound affects fatty acid metabolic process] which results in increased abundance of Arachidonic Acid], in Intestines (PMID 39603049)
- [Polystyrenes results in increased abundance of Microplastics analog] inhibits the reaction [[the compound affects fatty acid metabolic process] which results in increased abundance of Butyric Acid], in Intestines (PMID 39603049)
- [Polystyrenes results in increased abundance of Microplastics analog] inhibits the reaction [[the compound affects fatty acid metabolic process] which results in increased abundance of decanoic acid], in Intestines (PMID 39603049)
- [Polystyrenes results in increased abundance of Microplastics analog] inhibits the reaction [[the compound affects fatty acid metabolic process] which results in increased abundance of Docosahexaenoic Acids], in Intestines (PMID 39603049)
- [Polystyrenes results in increased abundance of Microplastics analog] inhibits the reaction [[the compound affects fatty acid metabolic process] which results in increased abundance of Eicosapentaenoic Acid], in Intestines (PMID 39603049)
- [Polystyrenes results in increased abundance of Microplastics analog] inhibits the reaction [[the compound affects fatty acid metabolic process] which results in increased abundance of gamma-Linolenic Acid], in Intestines (PMID 39603049)
- [Polystyrenes results in increased abundance of Microplastics analog] inhibits the reaction [[the compound affects fatty acid metabolic process] which results in increased abundance of Linoleic Acid], in Intestines (PMID 39603049)
- [Polystyrenes results in increased abundance of Microplastics analog] inhibits the reaction [[the compound affects fatty acid metabolic process] which results in increased abundance of Myristic Acid], in Intestines (PMID 39603049)
- [sodium arsenite results in increased abundance of the compound] which affects fertilization (PMID 38668525)
- Adenosine Triphosphate promotes the reaction [[the compound affects glutathione metabolic process] which results in increased abundance of Glutathione], in Hepatocytes, Cells, Cultured, Intracellular Space (PMID 32470611)
- the compound affects glutathione metabolic process, in Hepatocytes, Cells, Cultured, Intracellular Space (PMID 32470611)
- [the compound affects glutathione metabolic process] which results in decreased secretion of Glutathione, in Hepatocytes, Cells, Cultured, Extracellular Fluid (PMID 32470611)
- [the compound affects glutathione metabolic process] which results in increased abundance of Glutathione, in Hepatocytes, Cells, Cultured, Intracellular Space (PMID 32470611)
- [[the compound Trioxide results in increased abundance of the compound] co-treated with [Sodium Fluoride results in increased abundance of Fluorides]] affects glutathione metabolic process, in Liver (PMID 31195325)
- [[[the compound Trioxide results in increased abundance of the compound] co-treated with [Sodium Fluoride results in increased abundance of Fluorides]] affects glutathione metabolic process] which results in decreased abundance of Glutathione, in Liver (PMID 31195325)
- [the compound Trioxide results in increased abundance of the compound] which affects glutathione metabolic process, in Liver (PMID 31195325, 38402821)
- [[the compound Trioxide results in increased abundance of the compound] which affects glutathione metabolic process] which results in decreased abundance of Glutathione, in Liver (PMID 31195325)
- [[the compound Trioxide results in increased abundance of the compound] which affects glutathione metabolic process] which results in increased abundance of Glutathione, in Liver (PMID 38402821)
- Buthionine Sulfoximine inhibits the reaction [[the compound affects glutathione metabolic process] which results in increased abundance of Glutathione], in Hepatocytes, Cells, Cultured, Intracellular Space (PMID 32470611)
- Dinitrochlorobenzene inhibits the reaction [[the compound affects glutathione metabolic process] which results in decreased secretion of Glutathione], in Hepatocytes, Cells, Cultured, Extracellular Fluid (PMID 32470611)
- Glutathione Disulfide promotes the reaction [[the compound affects glutathione metabolic process] which results in increased abundance of Glutathione], in Hepatocytes, Cells, Cultured, Intracellular Space (PMID 32470611)
- Glutathione promotes the reaction [[the compound affects glutathione metabolic process] which results in increased abundance of Glutathione], in Hepatocytes, Cells, Cultured, Intracellular Space (PMID 32470611)
- [[Polystyrenes results in increased abundance of Microplastics analog] which co-treated with the compound] affects glutathione metabolic process, in Intestines (PMID 39603049)
- [[[Polystyrenes results in increased abundance of Microplastics analog] which co-treated with the compound] affects glutathione metabolic process] which results in decreased abundance of Glutathione, in Intestines (PMID 39603049)
- [potassium chromate(VI) results in increased abundance of Chromium] affects the reaction [[[the compound Trioxide results in increased abundance of the compound] which affects glutathione metabolic process] which results in increased abundance of Glutathione], in Liver (PMID 38402821)
- [[Polystyrenes results in increased abundance of Microplastics analog] which co-treated with the compound] results in decreased glutathione peroxidase activity, in Intestines (PMID 39603049)
- [[Polystyrenes results in increased abundance of Microplastics analog] which co-treated with the compound] results in increased glutathione transferase activity, in Intestines (PMID 39603049)
- [sodium arsenite results in increased abundance of the compound] which results in decreased hatching, in Embryo, Nonmammalian (PMID 38668525)
- the compound results in decreased heart contraction, in Embryo, Nonmammalian (PMID 36935584)
- [Copper co-treated with the compound co-treated with Nickel co-treated with Manganese co-treated with Cadmium] results in decreased heart contraction, in Embryo, Nonmammalian, Heart (PMID 37418944)
- [Copper co-treated with the compound co-treated with Nickel co-treated with Manganese co-treated with Cadmium] affects heart development, in Embryo, Nonmammalian, Heart (PMID 37418944)
- [arsenite results in increased abundance of the compound] which results in increased histone H3-K4 trimethylation, in Embryo, Nonmammalian (PMID 32277946)
- [arsenite results in increased abundance of the compound] which results in increased histone H3-K9 acetylation, in Embryo, Nonmammalian (PMID 32277946)
- [Hydrogen Peroxide results in increased susceptibility to [sodium arsenite results in increased abundance of the compound]] which affects larval development, in Embryo, Nonmammalian (PMID 33147493)
- [sodium arsenite results in increased abundance of the compound] which results in decreased larval development, in Embryo, Nonmammalian (PMID 38668525)
- [arsenite results in increased abundance of the compound] which affects larval locomotory behavior, in Animal Structures (PMID 32277946)
- [[potassium chromate(VI) results in increased abundance of Chromium] co-treated with [the compound Trioxide results in increased abundance of the compound]] results in increased leukocyte migration involved in inflammatory response, in Liver (PMID 38402821)
- [[the compound Trioxide results in increased abundance of the compound] co-treated with [Sodium Fluoride results in increased abundance of Fluorides]] affects lipid catabolic process, in Liver (PMID 31195325)
- [[[the compound Trioxide results in increased abundance of the compound] co-treated with [Sodium Fluoride results in increased abundance of Fluorides]] affects lipid catabolic process] which results in increased abundance of Glutathione, in Liver (PMID 31195325)
- [the compound Trioxide results in increased abundance of the compound] which affects lipid catabolic process, in Liver (PMID 31195325)
- [[the compound Trioxide results in increased abundance of the compound] which affects lipid catabolic process] which results in increased abundance of Malondialdehyde, in Liver (PMID 31195325)
- the compound affects lipid metabolic process, in Intestines (PMID 39603049)
- [the compound affects lipid metabolic process] which results in increased abundance of ganosporeric acid A, in Intestines (PMID 39603049)
- [Polystyrenes results in increased abundance of Microplastics analog] inhibits the reaction [[the compound affects lipid metabolic process] which results in increased abundance of ganosporeric acid A], in Intestines (PMID 39603049)
- [the compound co-treated with Lead] results in increased lipid oxidation, in Liver (PMID 39988223)
- [[the compound co-treated with Lead] results in increased lipid oxidation] which results in increased abundance of Malondialdehyde, in Liver (PMID 39988223)
- the compound results in increased lipid oxidation, in Intestines (PMID 39603049)
- [the compound results in increased lipid oxidation] which results in increased abundance of Malondialdehyde, in Intestines (PMID 39603049)
- [the compound Trioxide results in increased abundance of the compound] promotes the reaction [[[potassium chromate(VI) results in increased abundance of Chromium] which results in increased lipid oxidation] which results in increased abundance of Malondialdehyde], in Liver (PMID 38402821)
- [the compound Trioxide results in increased abundance of the compound] which results in increased lipid oxidation, in Liver (PMID 38402821)
- [[the compound Trioxide results in increased abundance of the compound] which results in increased lipid oxidation] which results in increased abundance of Malondialdehyde, in Liver (PMID 38402821)
- [Polystyrenes results in increased abundance of Microplastics analog] promotes the reaction [[the compound results in increased lipid oxidation] which results in increased abundance of Malondialdehyde], in Intestines (PMID 39603049)
- [[potassium chromate(VI) results in increased abundance of Chromium] co-treated with [the compound Trioxide results in increased abundance of the compound]] results in increased lipid oxidation, in Liver (PMID 38402821)
- [[[potassium chromate(VI) results in increased abundance of Chromium] co-treated with [the compound Trioxide results in increased abundance of the compound]] results in increased lipid oxidation] which results in increased abundance of Malondialdehyde, in Liver (PMID 38402821)
- [potassium chromate(VI) results in increased abundance of Chromium] promotes the reaction [[[the compound Trioxide results in increased abundance of the compound] which results in increased lipid oxidation] which results in increased abundance of Malondialdehyde], in Liver (PMID 38402821)
- [sodium arsenite results in increased abundance of the compound] which results in decreased locomotion involved in locomotory behavior, in Embryo, Nonmammalian (PMID 38461670)
- [[sodium arsenite results in increased abundance of the compound] co-treated with [Polystyrenes results in increased abundance of Microplastics analog]] affects locomotory exploration behavior (PMID 38135083)
- [sodium arsenite results in increased abundance of the compound] which affects melanosome localization, in Embryo, Nonmammalian, Skin, Intracellular Space (PMID 33147493)
- [sodium arsenite results in increased abundance of the compound] which affects memory (PMID 38135083)
- [the compound affects nucleate erythrocyte maturation] which results in increased micronucleus organization, in Erythrocytes (PMID 39826661)
- the compound promotes the reaction [[Chromium affects nucleate erythrocyte maturation] which results in increased micronucleus organization], in Erythrocytes (PMID 39826661)
- Chromium promotes the reaction [[the compound affects nucleate erythrocyte maturation] which results in increased micronucleus organization], in Erythrocytes (PMID 39826661)
- [Polystyrenes results in increased abundance of Microplastics analog] promotes the reaction [[sodium arsenite results in increased abundance of the compound] which results in decreased mitochondrial DNA replication], in Intestines, Mitochondria (PMID 38135083)
- [sodium arsenite results in increased abundance of the compound] promotes the reaction [[Polystyrenes results in increased abundance of Microplastics analog] which results in decreased mitochondrial DNA replication], in Intestines, Mitochondria (PMID 38135083)
- [sodium arsenite results in increased abundance of the compound] which results in decreased mitochondrial DNA replication, in Intestines, Mitochondria (PMID 38135083)
- [Polystyrenes results in increased abundance of Microplastics analog] promotes the reaction [[sodium arsenite results in increased abundance of the compound] which results in decreased monoamine oxidase activity], in Intestines (PMID 38135083)
- [Polystyrenes results in increased abundance of Microplastics analog] promotes the reaction [[[sodium arsenite results in increased abundance of the compound] which results in decreased monoamine oxidase activity] which results in decreased activity of MAO protein], in Intestines (PMID 38135083)
- [sodium arsenite results in increased abundance of the compound] which results in decreased monoamine oxidase activity, in Intestines (PMID 38135083)
- [[sodium arsenite results in increased abundance of the compound] which results in decreased monoamine oxidase activity] which results in decreased activity of MAO protein, in Intestines (PMID 38135083)
- [arsenite results in increased abundance of the compound] which affects motor behavior, in Embryo, Nonmammalian, Tail (PMID 32277946)
- [[potassium chromate(VI) results in increased abundance of Chromium] co-treated with [the compound Trioxide results in increased abundance of the compound]] results in increased necrotic cell death, in Liver (PMID 38402821)
- the compound affects nucleate erythrocyte maturation, in Erythrocytes (PMID 39826661)
- [the compound affects nucleate erythrocyte maturation] which affects regulation of nucleus organization, in Erythrocytes (PMID 39826661)
- the compound promotes the reaction [[Chromium affects nucleate erythrocyte maturation] which results in increased regulation of nucleus organization], in Erythrocytes (PMID 39826661)
- Chromium promotes the reaction [[the compound affects nucleate erythrocyte maturation] which results in increased regulation of nucleus organization], in Erythrocytes (PMID 39826661)
- [the compound co-treated with Lead] results in increased reactive oxygen species metabolic process, in Liver (PMID 39988223)
- [[the compound co-treated with Lead] results in increased reactive oxygen species metabolic process] which results in increased abundance of Reactive Oxygen Species, in Liver (PMID 39988223)
- [[the compound Trioxide results in increased abundance of the compound] co-treated with [Sodium Fluoride results in increased abundance of Fluorides]] affects reactive oxygen species metabolic process, in Hepatocytes, Intracellular Space (PMID 31195325)
- [[[the compound Trioxide results in increased abundance of the compound] co-treated with [Sodium Fluoride results in increased abundance of Fluorides]] affects reactive oxygen species metabolic process] which results in increased abundance of Reactive Oxygen Species, in Hepatocytes, Intracellular Space (PMID 31195325)
- [the compound Trioxide results in increased abundance of the compound] promotes the reaction [[[potassium chromate(VI) results in increased abundance of Chromium] which results in increased reactive oxygen species metabolic process] which results in increased abundance of Reactive Oxygen Species], in Liver (PMID 38402821)
- [the compound Trioxide results in increased abundance of the compound] which affects reactive oxygen species metabolic process, in Hepatocytes, Intracellular Space (PMID 31195325)
- [[the compound Trioxide results in increased abundance of the compound] which affects reactive oxygen species metabolic process] which results in increased abundance of Reactive Oxygen Species, in Hepatocytes, Intracellular Space (PMID 31195325)
- [the compound Trioxide results in increased abundance of the compound] which results in increased reactive oxygen species metabolic process, in Liver (PMID 38402821)
- [[the compound Trioxide results in increased abundance of the compound] which results in increased reactive oxygen species metabolic process] which results in increased abundance of Reactive Oxygen Species, in Liver (PMID 38402821)
- [potassium chromate(VI) results in increased abundance of Chromium] promotes the reaction [[[the compound Trioxide results in increased abundance of the compound] which results in increased reactive oxygen species metabolic process] which results in increased abundance of Reactive Oxygen Species], in Liver (PMID 38402821)
- [sodium arsenite results in increased abundance of the compound] which affects reactive oxygen species metabolic process, in Embryo, Nonmammalian, Intracellular Space (PMID 33147493)
- [[sodium arsenite results in increased abundance of the compound] which affects reactive oxygen species metabolic process] which results in increased abundance of Reactive Oxygen Species, in Embryo, Nonmammalian, Intracellular Space (PMID 33147493)
- [[potassium chromate(VI) results in increased abundance of Chromium] co-treated with [the compound Trioxide results in increased abundance of the compound]] affects regulation of cell size, in Liver (PMID 38402821)
- the compound affects regulation of heart rate, in Embryo, Nonmammalian (PMID 36935584)
- [[sodium arsenite results in increased abundance of the compound] co-treated with [Polystyrenes results in increased abundance of Microplastics analog]] affects regulation of mitochondrial membrane potential, in Intestines, Mitochondria (PMID 38135083)
- [sodium arsenite results in increased abundance of the compound] which affects regulation of mitochondrial membrane potential, in Intestines, Mitochondria (PMID 38135083)
- [sodium arsenite results in increased response to arsenic-containing substance] which results in increased methylation of the compound (PMID 22575231)
- [[Polystyrenes results in increased abundance of Microplastics analog] co-treated with [sodium arsenite results in increased abundance of the compound]] affects serotonin metabolic process, in Serum (PMID 38135083)
- [[[Polystyrenes results in increased abundance of Microplastics analog] co-treated with [sodium arsenite results in increased abundance of the compound]] affects serotonin metabolic process] which results in decreased abundance of Serotonin, in Serum (PMID 38135083)
- [Polystyrenes results in increased abundance of Microplastics analog] promotes the reaction [[[sodium arsenite results in increased abundance of the compound] which affects serotonin metabolic process] which results in decreased abundance of Serotonin], in Brain (PMID 38135083)
- [Polystyrenes results in increased abundance of Microplastics analog] promotes the reaction [[[sodium arsenite results in increased abundance of the compound] which affects serotonin metabolic process] which results in decreased abundance of Serotonin], in Intestines (PMID 38135083)
- [sodium arsenite results in increased abundance of the compound] promotes the reaction [[[Polystyrenes results in increased abundance of Microplastics analog] which affects serotonin metabolic process] which results in decreased abundance of Serotonin], in Brain (PMID 38135083)
- [sodium arsenite results in increased abundance of the compound] which affects serotonin metabolic process, in Brain (PMID 38135083)
- [sodium arsenite results in increased abundance of the compound] which affects serotonin metabolic process, in Intestines (PMID 38135083)
- [[sodium arsenite results in increased abundance of the compound] which affects serotonin metabolic process] which results in decreased abundance of Serotonin, in Intestines (PMID 38135083)
- [sodium arsenite results in increased abundance of the compound] which results in decreased social behavior, in Embryo, Nonmammalian (PMID 38461670)
- [[Polystyrenes results in increased abundance of Microplastics analog] which co-treated with the compound] results in increased superoxide dismutase activity, in Intestines (PMID 39603049)
- [[sodium arsenite results in increased abundance of the compound] co-treated with [Polystyrenes results in increased abundance of Microplastics analog]] results in increased superoxide dismutase activity, in Intestines (PMID 38135083)
- [[Polystyrenes results in increased abundance of Microplastics analog] co-treated with [sodium arsenite results in increased abundance of the compound]] affects swimming behavior (PMID 38135083)
- [Polystyrenes results in increased abundance of Microplastics analog] promotes the reaction [[sodium arsenite results in increased abundance of the compound] which affects swimming behavior] (PMID 38135083)
- [sodium arsenite results in increased abundance of the compound] promotes the reaction [[Polystyrenes results in increased abundance of Microplastics analog] which affects swimming behavior] (PMID 38135083)
- [sodium arsenite results in increased abundance of the compound] which affects swimming behavior (PMID 38135083)
- [sodium arsenite results in increased abundance of the compound] which results in increased thigmotaxis, in Embryo, Nonmammalian (PMID 38461670)
- [the compound co-treated with Lead] affects triglyceride metabolic process, in Liver (PMID 39988223)
- [[the compound co-treated with Lead] affects triglyceride metabolic process] which results in increased abundance of Triglycerides, in Liver (PMID 39988223)
- [[the compound Trioxide results in increased abundance of the compound] co-treated with [Sodium Fluoride results in increased abundance of Fluorides]] results in increased vacuole organization, in Hepatocytes (PMID 31195325)
- [the compound Trioxide results in increased abundance of the compound] which results in increased vacuole organization, in Hepatocytes (PMID 31195325)

Compound: Arsenic (MeSH D001151)
